Organism: Macaca fascicularis (Crab-eating macaque) (Cynomolgus monkey)

Member: Cytochrome P450 1A2, gene CYP1A2, UniProt O77809, EC 1.14.14.1, 4.2.1.152
  an organic molecule + reduced [NADPH--hemoprotein reductase] + O2 => an alcohol + oxidized [NADPH--hemoprotein reductase] + H2O + H(+) [RHEA:17149]
  17beta-estradiol + reduced [NADPH--hemoprotein reductase] + O2 => 2-hydroxy-17beta-estradiol + oxidized [NADPH--hemoprotein reductase] + H2O + H(+) [RHEA:47212]
  17beta-estradiol + reduced [NADPH--hemoprotein reductase] + O2 => 4-hydroxy-17beta-estradiol + oxidized [NADPH--hemoprotein reductase] + H2O + H(+) [RHEA:47280]
  estrone + reduced [NADPH--hemoprotein reductase] + O2 => 2-hydroxyestrone + oxidized [NADPH--hemoprotein reductase] + H2O + H(+) [RHEA:47208]
  estrone + reduced [NADPH--hemoprotein reductase] + O2 => 4-hydroxyestrone + oxidized [NADPH--hemoprotein reductase] + H2O + H(+) [RHEA:47292]
  cholesterol + reduced [NADPH--hemoprotein reductase] + O2 => 25-hydroxycholesterol + oxidized [NADPH--hemoprotein reductase] + H2O + H(+) [RHEA:50256]
  all-trans-retinol + reduced [NADPH--hemoprotein reductase] + O2 => all-trans-retinal + oxidized [NADPH--hemoprotein reductase] + 2 H2O + H(+) [RHEA:42092]
  all-trans-retinal + reduced [NADPH--hemoprotein reductase] + O2 => all-trans-retinoate + oxidized [NADPH--hemoprotein reductase] + H2O + 2 H(+) [RHEA:42088]
  (5Z,8Z,11Z,14Z)-eicosatetraenoate + reduced [NADPH--hemoprotein reductase] + O2 => (14R,15S)-epoxy-(5Z,8Z,11Z)-eicosatrienoate + oxidized [NADPH--hemoprotein reductase] + H2O + H(+) [RHEA:49860]
  (5Z,8Z,11Z,14Z)-eicosatetraenoate + reduced [NADPH--hemoprotein reductase] + O2 => (14S,15R)-epoxy-(5Z,8Z,11Z)-eicosatrienoate + oxidized [NADPH--hemoprotein reductase] + H2O + H(+) [RHEA:49856]
  (5Z,8Z,11Z,14Z,17Z)-eicosapentaenoate + reduced [NADPH--hemoprotein reductase] + O2 => (17R,18S)-epoxy-(5Z,8Z,11Z,14Z)-eicosatetraenoate + oxidized [NADPH--hemoprotein reductase] + H2O + H(+) [RHEA:39779]
  (4Z,7Z,10Z,13Z,16Z,19Z)-docosahexaenoate + reduced [NADPH--hemoprotein reductase] + O2 => (19R,20S)-epoxy-(4Z,7Z,10Z,13Z,16Z)-docosapentaenoate + oxidized [NADPH--hemoprotein reductase] + H2O + H(+) [RHEA:52120]
  (5S)-hydroperoxy-(6E,8Z,11Z,14Z)-eicosatetraenoate => 5-oxo-(6E,8Z,11Z,14Z)-eicosatetraenoate + H2O [RHEA:48632]
  (12S)-hydroperoxy-(5Z,8Z,10E,14Z)-eicosatetraenoate => 12-oxo-(5Z,8Z,10E,14Z)-eicosatetraenoate + H2O [RHEA:37947]
  (15S)-hydroperoxy-(5Z,8Z,11Z,13E)-eicosatetraenoate => 15-oxo-(5Z,8Z,11Z,13E)-eicosatetraenoate + H2O [RHEA:48636]
  (13S)-hydroperoxy-(9Z,11E)-octadecadienoate => 13-oxo-(9Z,11E)-octadecadienoate + H2O [RHEA:48716]
  (5Z,8Z,11Z,14Z)-eicosatetraenoate + reduced [NADPH--hemoprotein reductase] + O2 => 13-hydroxy-(5Z,8Z,11Z,14Z)-eicosatetraenoate + oxidized [NADPH--hemoprotein reductase] + H2O + H(+) [RHEA:52292]
  (5Z,8Z,11Z,14Z)-eicosatetraenoate + reduced [NADPH--hemoprotein reductase] + O2 => 19-hydroxy-(5Z,8Z,11Z,14Z)-eicosatetraenoate + oxidized [NADPH--hemoprotein reductase] + H2O + H(+) [RHEA:39759]
  (9Z,12Z)-octadecadienoate + reduced [NADPH--hemoprotein reductase] + O2 => 11-hydroxy-(9Z,12Z)-octadecadienoate + oxidized [NADPH--hemoprotein reductase] + H2O + H(+) [RHEA:52284]
  Cofactors: heme
  Location: Endoplasmic reticulum membrane; Peripheral membrane protein. Microsome membrane; Peripheral membrane protein
  Function: A cytochrome P450 monooxygenase involved in the metabolism of various endogenous substrates, including fatty acids, steroid hormones and vitamins. Mechanistically, uses molecular oxygen inserting one oxygen atom into a substrate, and reducing the second into a water molecule, with two electrons provided by NADPH via cytochrome P450 reductase (NADPH--hemoprotein reductase). Catalyzes the hydroxylation of carbon-hydrogen bonds. Exhibits high catalytic activity for the formation of hydroxyestrogens from estrone (E1) and 17beta-estradiol (E2), namely 2-hydroxy E1 and E2. Metabolizes cholesterol toward 25-hydroxycholesterol, a physiological regulator of cellular cholesterol homeostasis. May act as a major enzyme for all-trans retinoic acid biosynthesis in the liver. Catalyzes two successive oxidative transformation of all-trans retinol to all-trans retinal and then to the active form all-trans retinoic acid. Primarily catalyzes stereoselective epoxidation of the last double bond of polyunsaturated fatty acids (PUFA), displaying a strong preference for the (R,S) stereoisomer. Catalyzes bisallylic hydroxylation and omega-1 hydroxylation of PUFA. May also participate in eicosanoids metabolism by converting hydroperoxide species into oxo metabolites (lipoxygenase-like reaction, NADPH-independent). Plays a role in the oxidative metabolism of xenobiotics. Catalyzes the N-hydroxylation of heterocyclic amines and the O-deethylation of phenacetin. Metabolizes caffeine via N3-demethylation.
  Evidence for the pathway: by similarity

Pathway: arachidonate metabolism (lipid metabolism) in Macaca fascicularis (Crab-eating macaque) (Cynomolgus monkey).
